EC 3.6.3.12: K+-transporting ATPase (BRENDA)
Reaction: ATP + H2O + K+/out = ADP + phosphate + K+/in
Class: Hydrolases > Acting on acid anhydrides > Acting on acid anhydrides to catalyse transmembrane movement of substances
Synonyms: adenosine 5'-triphosphatase, adenosine triphosphatase, ATP hydrolase, ATP phosphohydrolase, complex V (mitochondrial electron transport), Fa2, Hs1, IIC-type ATPase, K influx-ATPase, K+-translocating Kdp-ATPase, K+-translocating KdpFABC P-type ATPase, K+-transporting KdpB P-type ATPase, K+-transporting KdpFABC P-type ATPase, K+-transporting KdpFABC P-type ATPase†, KdpABC, KdpCsol, More, multi-subunit K+-transport ATPase, PaKPA1, potassium ATPase, PyKPA1, Ta3, Tv2, UpKPA1, UspA